alvimopan
Type: synthetic organic, approved drug

Targets:
1. δ receptor [OPRD1] (antagonist; pKi 7.9; human; PMID 18313920)
2. κ receptor [OPRK1] (antagonist; pKi 7.0; human; PMID 18313920)
3. μ receptor [OPRM1] (antagonist, selective; pKi 9.3; human; peripheral; PMID 18313920)